# ubiquitin thioesterase protein OTUB1
KEGG ortholog K09602
Symbol: OTUB1
EC: 3.4.19.12

Functional classification
  KEGG Orthology (KO) > Brite Hierarchies > Protein families: metabolism > Peptidases and inhibitors
  KEGG Orthology (KO) > Brite Hierarchies > Protein families: genetic information processing > Ubiquitin system
  Enzymes > 3. Hydrolases > 3.4  Acting on peptide bonds (peptidases) > 3.4.19  Omega peptidases > 3.4.19.12  ubiquitinyl hydrolase 1
  Peptidases and inhibitors > Cysteine peptidases > Family C65
  Ubiquitin system > Deubiquitinating enzyme (DUB) > Ubiquitin-specific proteases (UBPs) > OTU

Genes in model organisms
  Homo sapiens (human): OTUB1
  Mus musculus (house mouse): Otub1
  Drosophila melanogaster (fruit fly): CG4968
  Caenorhabditis elegans (nematode): otub-1
  Arabidopsis thaliana (thale cress): AT1G28120
  Rattus norvegicus (rat): Otub1, Otub1l1
  Danio rerio (zebrafish): otub1a, otub1b
  Oryza sativa japonica (Japanese rice): 4346169

Cross-references
  GO: 0004843

References
  Radjacommare R et al. Distinct phylogenetic relationships and biochemical properties of Arabidopsis ovarian tumor-related deubiquitinases support their functional differentiation. Front Plant Sci 5:84 (2014) doi:10.3389/fpls.2014.00084
  Stanisic V et al. OTU Domain-containing ubiquitin aldehyde-binding protein 1 (OTUB1) deubiquitinates estrogen receptor (ER) alpha and affects ERalpha transcriptional activity. J Biol Chem 284:16135-45 (2009) doi:10.1074/jbc.M109.007484
  Edelmann MJ et al. Structural basis and specificity of human otubain 1-mediated deubiquitination. Biochem J 418:379-90 (2009) doi:10.1042/BJ20081318
